MNXR149524: R06346

Reaction: Gibberellin A20 (MNXM1364182) = Gibberellin A5 (MNXM1364244)
Not balanced or not checked.
Compounds:
- Gibberellin A20 (MNXM1364182; keggC:C02035), C19H24O5, charge 0, SMILES C=C1C[C@]23C[C@@]1(O)CC[C@H]2[C@@]12CCC[C@](C)(C(=O)O1)[C@H]2[C@@H]3C(=O)O
- Gibberellin A5 (MNXM1364244; keggC:C11871), C19H22O5, charge 0, SMILES C=C1C[C@]23C[C@@]1(O)CC[C@H]2[C@@]12CC=C[C@](C)(C(=O)O1)[C@H]2[C@@H]3C(=O)O
EC numbers: 1.14.11.-

The same reaction in each source database:
- KEGG R06346: Gibberellin A20 <=> Gibberellin A5
- ModelSEED rxn04219 (R06346): Gibberellin 20 = 2 H+ + Gibberellin A5
